PFKFB3 (Homo sapiens): relations recorded in Comparative Toxicogenomics Database
This database curates links between chemicals and genes. Its gene-to-gene pairs are inferred by rule, often only because both genes are linked to the same chemical, so the cited papers may not show a direct effect.

PFKFB3 has its expression controlled by ESR1 [PMID 19059307]; HIF1A [PMID 15466858, 30448556]; IL15 [PMID 27129235].
PFKFB3 is affected by (-)-epigallocatechin 3-gallate [PMID 22079256]; 1,4-benzoquinone [PMID 30448556]; 17beta-estradiol [PMID 20106945, 21632981, 23019147, 29458080]; 2-methylcholine [PMID 21179406]; 5-aza-2'-deoxycytidine [PMID 21856257]; Acetylglucosamine [PMID 18047607]; Aflatoxin B2 alpha [PMID 30157460]; Arsenic [PMID 16835338, 25304211, 32525701]; FR900359 [PMID 37730182]; Lactic Acid [PMID 30851411]; N-oxalylglycine [PMID 35504338]; Salinomycin [PMID 19682730]; Silver [PMID 26014281]; acetylsalicylic acid [PMID 11906190]; acrolein [PMID 32699268]; acrylamide [PMID 32763439]; aflatoxin B1 [PMID 27153756, 33354967]; all-trans-retinoic acid [PMID 15894607, 21934132, 23724009, 23830798]; alpha-pinene [PMID 32699268]; ampicillin [PMID 21632981]; aristolochic acid A [PMID 33212167]; benzo[a]pyrene [PMID 27901495, 30157460]; benzo[a]pyrene diol epoxide I [PMID 19150397]; benzo[e]pyrene [PMID 30157460]; bisphenol A [PMID 21786754, 30903817, 31601247].
PFKFB3 is affected by cadmium atom [PMID 32917723]; caffeine [PMID 35688186]; carbamazepine [PMID 25979313]; chloropicrin [PMID 26352163]; cobalt dichloride [PMID 19320972, 19376846, 22202117, 24356939, 24612858]; copper(II) sulfate [PMID 19549813]; coumarin [PMID 35688186]; cyclosporin A [PMID 19770486, 20106945, 21632981, 25562108, 27989131]; dioxygen [PMID 16025159, 20042640, 20880076, 23539316, 24236059, 27129235 and 1 more]; entinostat [PMID 27188386]; ethanol [PMID 23378141, 28986285, 35608386]; folic acid [PMID 23378141]; formaldehyde [PMID 35504338]; fulvestrant [PMID 31601247]; gallic acid [PMID 34408198]; gold molecular entity [PMID 34973136]; hexadecanoic acid [PMID 28073184]; ivermectin [PMID 32959892]; leflunomide [PMID 28988120]; methapyrilene [PMID 30157460]; methyl methanesulfonate [PMID 23649840]; motexafin gadolinium [PMID 16357179]; nickel atom [PMID 23195993]; nickel dichloride [PMID 17312168, 24612858]; nickel sulfate [PMID 17382205].
PFKFB3 is affected by ozone [PMID 32699268, 35430440]; paracetamol [PMID 17562736, 25064622, 25458485]; polychlorobiphenyl [PMID 21334430]; potassium chromate [PMID 22079256]; quercetin [PMID 19729006, 21632981]; quinolin-8-ol [PMID 21632981]; raloxifene hydrochloride [PMID 19059307]; resorcinol [PMID 22623647]; silicon dioxide [PMID 23806026, 25895662]; sodium arsenite [PMID 29319823, 29361514, 34032870]; sunitinib [PMID 31533062]; tamoxifen [PMID 19059307]; temozolomide [PMID 31758290]; thapsigargin [PMID 22378314]; tunicamycin [PMID 22378314]; valproic acid [PMID 23179753, 29154799]; volatile organic compound [PMID 32699268]; vorinostat [PMID 27188386]; zinc acetate [PMID 16357179]; zinc dichloride [PMID 22202117]; zinc sulfate [PMID 16330358].